Pathway figure: Th17 Pathway in Vascular Inflammation: Culprit or Consort?
Paper: The Th17 Pathway in Vascular Inflammation: Culprit or Consort?. Marie Robert, et al. Front Immunol. 2022;13:888763. PMC9035791, F1
Automatic matches of the figure's words to Homo sapiens gene names (unchecked): FOXP3, IL18, RORC, IL17RC, IFNG, TNF

Caption: Overview of the Th17 pathway. T-helper (Th) 17 cells undergo differentiation from Th0 cells. The first step involves transforming growth factor (TGF)-ß and interleukin (IL)-21 that initiate the differentiation. Next, IL-6 and IL-1ß amplify the Th17 lineage and finally, IL-23 is required to maintain the lineage and to acquire its pathogenic role. Th17 differentiation can be shifted towards regulatory T (Treg) cells depending on cytokine environment. Developmental pathways of both cells are interconnected and reciprocally inhibited. Treg lacking exon 2 of FoxP3 impairs the Th17/Treg balance with increase amount of IL-17+ T cells. These Δexon 2 FoxP3 Treg cells, and some Tregs in inflammatory conditions, can also produce IL-17. Moreover, IL-17A/F/AF are produced by Th17 cells but also by other immune cells. These cytokines bind the same receptor, activate different pathways and finally induce inflammation. IL-17 function is regulated positively or negatively by different mediators.
